Compound: Messagenin
KEGG compound C08631

[Properties]
* Formula: C29H48O3
* Exact mass: 444.3603
* Mol weight: 444.69

[Classification]
* Phytochemical compounds > Terpenoids > Triterpenoids (C30) > Dammarenes

[Cross-references]
* CAS: 18211-63-7
* PubChem: 10824
* ChEBI: 6783
* KNApSAcK: C00003751
* NIKKAJI: J612.396A
